Reaction: polyphosphate:D-glucose 6-phosphotransferase
KEGG reaction R02187

[Equation]
Polyphosphate + beta-D-Glucose <=> Polyphosphate + beta-D-Glucose 6-phosphate

[Compounds]
* beta-D-Glucose (C00221, C6H12O6)
* Polyphosphate (C00404, H4P2O7(HPO3)n)
* beta-D-Glucose 6-phosphate (C01172, C6H13O9P)

[Substrate-product pairs]
* beta-D-Glucose / beta-D-Glucose 6-phosphate (RC00017)

[Pathways]
* Glycolysis / Gluconeogenesis (map00010)
* Metabolic pathways (map01100)
* Biosynthesis of secondary metabolites (map01110)
* Microbial metabolism in diverse environments (map01120)

[Enzymes]
* polyphosphate---glucose phosphotransferase (EC 2.7.1.63)

[Orthologs]
* polyphosphate glucokinase (ppgK, K00886)
